RHEA:50252: an acyl-CoA + malonyl-CoA + H(+) = a 3-oxoacyl-CoA + CO2 + CoA

Left side:
- an acyl-CoA [acyl-CoA(4−)]: CHEBI:58342; formula C22H31N7O17P3SR, charge -4; SMILES [1*]C(=O)SCCNC(=O)CCNC(=O)[C@H](O)C(C)(C)COP(=O)([O-])OP(=O)([O-])OC[C@H]1O[C@@H](n2cnc3c(N)ncnc32)[C@H](O)[C@@H]1OP(=O)([O-])[O-]
- malonyl-CoA [malonyl-CoA(5−)]: CHEBI:57384; formula C24H33N7O19P3S, charge -5; SMILES CC(C)(COP(=O)([O-])OP(=O)([O-])OC[C@H]1O[C@@H](n2cnc3c(N)ncnc32)[C@H](O)[C@@H]1OP(=O)([O-])[O-])[C@@H](O)C(=O)NCCC(=O)NCCSC(=O)CC(=O)[O-]
- H(+) [hydron]: CHEBI:15378; formula H, charge 1; SMILES [H+]
Right side:
- a 3-oxoacyl-CoA [3-oxoacyl-CoA(4−)]: CHEBI:90726; formula C24H33N7O18P3SR, charge -4; SMILES *C(=O)CC(=O)SCCNC(=O)CCNC(=O)[C@H](O)C(C)(C)COP(=O)([O-])OP(=O)([O-])OC[C@H]1O[C@@H](n2cnc3c(N)ncnc32)[C@H](O)[C@@H]1OP(=O)([O-])[O-]
- CO2 [carbon dioxide]: CHEBI:16526; formula CO2, charge 0; SMILES O=C=O
- CoA [coenzyme A(4−)]: CHEBI:57287; formula C21H32N7O16P3S, charge -4; SMILES CC(C)(COP(=O)([O-])OP(=O)([O-])OC[C@H]1O[C@@H](n2cnc3c(N)ncnc32)[C@H](O)[C@@H]1OP(=O)([O-])[O-])[C@@H](O)C(=O)NCCC(=O)NCCS
Reaction SMILES (left to right): [1*]C(=O)SCCNC(=O)CCNC(=O)[C@H](O)C(C)(C)COP(=O)([O-])OP(=O)([O-])OC[C@H]1O[C@@H](N2C=NC3=C2N=CN=C3N)[C@H](O)[C@@H]1OP(=O)([O-])[O-].CC(C)(COP(=O)([O-])OP(=O)([O-])OC[C@H]1O[C@@H](N2C=NC3=C2N=CN=C3N)[C@H](O)[C@@H]1OP(=O)([O-])[O-])[C@@H](O)C(=O)NCCC(=O)NCCSC(=O)CC(=O)[O-].[H+]>>*C(=O)CC(=O)SCCNC(=O)CCNC(=O)[C@H](O)C(C)(C)COP(=O)([O-])OP(=O)([O-])OC[C@H]1O[C@@H](N2C=NC3=C2N=CN=C3N)[C@H](O)[C@@H]1OP(=O)([O-])[O-].O=C=O.CC(C)(COP(=O)([O-])OP(=O)([O-])OC[C@H]1O[C@@H](N2C=NC3=C2N=CN=C3N)[C@H](O)[C@@H]1OP(=O)([O-])[O-])[C@@H](O)C(=O)NCCC(=O)NCCS
Status: approved, chemically balanced.
General form of 5 reaction(s):
- malonyl-CoA + acetyl-CoA + H(+) = acetoacetyl-CoA + CO2 + CoA (RHEA:28250)
- a very-long-chain acyl-CoA + malonyl-CoA + H(+) = a very-long-chain 3-oxoacyl-CoA + CO2 + CoA (RHEA:32727)
- 11-methyldodecanoyl-CoA + malonyl-CoA + H(+) = 3-oxoisopentadecanoyl-CoA + CO2 + CoA (RHEA:35291)
- isopentadecanoyl-CoA + malonyl-CoA + H(+) = 3-oxoisoheptadecanoyl-CoA + CO2 + CoA (RHEA:35335)
- a long-chain fatty acyl-CoA + malonyl-CoA + H(+) = a long-chain 3-oxo-fatty acyl-CoA + CO2 + CoA (RHEA:87635)

Enzymes curated in Swiss-Prot (8 proteins, 3 organisms):
- Trypanosoma brucei brucei (strain 927/4 GUTat10.1): ELO3, Fatty acid elongase 3 (Q57UP6; physiological direction left-to-right; experimental; PMID:16923389); ELO2, Fatty acid elongase 2 (Q57UP7; physiological direction left-to-right; experimental; PMID:16923389); ELO1, Fatty acid elongase 1 (Q57UP8; physiological direction left-to-right; experimental; PMID:16923389)
- Leishmania major: ELO5, Fatty acid elongase 5 (Q4QJ85; physiological direction left-to-right; by similarity)
- Trypanosoma cruzi (strain CL Brener): ELO5, Fatty acid elongase 5 (Q4D321; physiological direction left-to-right; by similarity); ELO2, Fatty acid elongase 2 (Q4DHY2; physiological direction left-to-right; by similarity); ELO3, Fatty acid elongase 3 (Q4DHY3; physiological direction left-to-right; by similarity); ELO1, Fatty acid elongase 1 (Q4DUK7; physiological direction left-to-right; by similarity)
